Thermodynamics of the reactions of polyamine aminotransferase (EC 2.6.1.-), NIST TECRDB

L-alanine(aq) + 3-aminopropionaldehyde(aq) = pyruvate(aq) + 1,3-diaminopropane(aq)
  Yorifuji T.; Ishihara T.; Naka T.; Kondo S.; Shimizu E.; J. Biochem. (Tokyo); 122 537 (1997). Method: spectrophotometry. Buffer: Tris (0.1 mol dm-3) + HCl.
  - K' 2.9, T 303.15 K, pH 9, rating B